EC 2.3.1.37: 5-aminolevulinate synthase

Reaction catalysed:
- succinyl-CoA + glycine + H(+) = 5-aminolevulinate + CO2 + CoA
Other names: 5-aminolevulinic acid synthase; ALAS; delta-ALA synthetase; delta-aminolevulinate synthase
Comments:
- A pyridoxal 5'-phosphate protein.
- The enzyme, which catalyzes the first reaction of a tetrapyrrole biosynthesis pathway, is found in alphaproteobacteria and most eukaryotes, except plants.
- A genetically distinct form (ALAS2) is found in erythrocytes.
- The enzyme is also found in some bacteriophages from aquatic environments.
Class: Transferases (EC 2.-.-.-) > Acyltransferases (EC 2.3.-.-) > Transferring groups other than amino-acyl groups (EC 2.3.1.-)
Rhea reactions: succinyl-CoA + glycine + H(+) = 5-aminolevulinate + CO2 + CoA (RHEA:12921)
Cofactors recorded on its proteins: pyridoxal 5'-phosphate (40)
Pathways recorded on its proteins:
- Porphyrin-containing compound metabolism; protoporphyrin-IX biosynthesis; 5-aminolevulinate from glycine (40)

Swiss-Prot proteins (40 in 31 organisms):
- Agaricus bisporus (White button mushroom): hem1 (Q92403)
- Agrobacterium radiobacter: hemA (P26505)
- Aspergillus nidulans (strain FGSC A4 / ATCC 38163 / CBS 112.46 / NRRL 194 / M139) (Emericella nidulans): hemA (P38092)
- Bos taurus (Bovine): ALAS2 (Q3ZC31), ALAS1 (A6QLI6)
- Bradyrhizobium diazoefficiens (strain JCM 10833 / BCRC 13528 / IAM 13628 / NBRC 14792 / USDA 110): hemA (P08262)
- Candida albicans (strain SC5314 / ATCC MYA-2876) (Yeast): HEM1 (O94069)
- Candida glabrata (strain ATCC 2001 / BCRC 20586 / JCM 3761 / NBRC 0622 / NRRL Y-65 / CBS 138) (Yeast) (Nakaseomyces glabratus): HEM1 (Q6FXE3)
- Cereibacter sphaeroides (strain ATCC 17023 / DSM 158 / JCM 6121 / CCUG 31486 / LMG 2827 / NBRC 12203 / NCIMB 8253 / ATH 2.4.1.) (Rhodobacter sphaeroides): hemT (Q06965), hemA (Q04512)
- Danio rerio (Zebrafish) (Brachydanio rerio): alas2 (Q9YHT4)
- Debaryomyces hansenii (strain ATCC 36239 / CBS 767 / BCRC 21394 / JCM 1990 / NBRC 0083 / IGC 2968) (Yeast) (Torulaspora hansenii): HEM1 (Q6BX71)
- Delphinapterus leucas (Beluga whale): ALAS2 (Q9XT75), ALAS1 (Q9XS79)
- Eremothecium gossypii (strain ATCC 10895 / CBS 109.51 / FGSC 9923 / NRRL Y-1056) (Yeast) (Ashbya gossypii): HEM1 (Q75DX7)
- Gallus gallus (Chicken): ALAS2 (P18080), ALAS1 (P07997)
- Homo sapiens (Human): ALAS2 (P22557), ALAS1 (P13196)
- Kluyveromyces lactis (strain ATCC 8585 / CBS 2359 / DSM 70799 / NBRC 1267 / NRRL Y-1140 / WM37) (Yeast) (Candida sphaerica): HEM1 (P78698)
- Mus musculus (Mouse): Alas2 (P08680), Alas1 (Q8VC19)
- Neurospora crassa (strain ATCC 24698 / 74-OR23-1A / CBS 708.71 / DSM 1257 / FGSC 987): alv-1 (Q7RVY5)
- Opsanus tau (Oyster toadfish) (Gadus tau): alas2 (P43090), alas1 (P43091)
- Paracoccus denitrificans (strain Pd 1222): hemA (P43089)
- Pongo abelii (Sumatran orangutan) (Pongo pygmaeus abelii): ALAS2 (Q5R557), ALAS1 (Q5R9R9)
- Rattus norvegicus (Rat): Alas2 (Q63147), Alas1 (P13195)
- Rhizobium meliloti (strain 1021) (Ensifer meliloti) (Sinorhizobium meliloti): hemA (P08080)
- Rhodobacter capsulatus (strain ATCC BAA-309 / NBRC 16581 / SB1003): hemA (P18079)
- Rickettsia bellii (strain RML369-C): hemA (Q1RIV2)
- Rickettsia conorii (strain ATCC VR-613 / Malish 7): hemA (Q92G23)
- Rickettsia felis (strain ATCC VR-1525 / URRWXCal2) (Rickettsia azadi): hemA (Q4UJV4)
- Rickettsia prowazekii (strain Madrid E): hemA (Q9ZCB8)
- Rickettsia typhi (strain ATCC VR-144 / Wilmington): hemA (Q68VS3)
- Saccharomyces cerevisiae (strain ATCC 204508 / S288c) (Baker's yeast): HEM1 (P09950)
- Schizosaccharomyces pombe (strain 972 / ATCC 24843) (Fission yeast): hem1 (O14092)
- Yarrowia lipolytica (strain CLIB 122 / E 150) (Yeast) (Candida lipolytica): HEM1 (Q6CCW0)
